Curated chemical-gene interactions, Comparative Toxicogenomics Database
Organism: organism not stated

The compound binds to protein:
- RELA (PMID 24631022)

The compound results in decreased activity of protein:
- STAT3 (PMID 24631022)

Interactions in context:
- the compound inhibits the reaction [RELA protein binds to KPNA4 protein] (PMID 24631022)

Compound: galiellalactone (MeSH C416043)
